ITGA6-ITGB4-Laminin10/12 complex 1

Organism: Homo sapiens

Subunits:
Integrin alpha-6 (ITGA6, UniProt P23229). Integrin alpha-6/beta-1 is a receptor for laminin on platelets. Integrin alpha-6/beta-4 is a receptor for laminin in epithelial cells and it plays a critical structural role in the hemidesmosome.
Integrin beta-4 (ITGB4, UniProt P16144). Integrin alpha-6/beta-4 is a receptor for laminin. Plays a critical structural role in the hemidesmosome of epithelial cells. Is required for the regulation of keratinocyte polarity and motility.
Laminin subunit alpha-5 (LAMA5, UniProt O15230). Binding to cells via a high affinity receptor, laminin is thought to mediate the attachment, migration and organization of cells into tissues during embryonic development by interacting with other extracellular matrix components.
Laminin subunit beta-1 (LAMB1, UniProt P07942). Binding to cells via a high affinity receptor, laminin is thought to mediate the attachment, migration and organization of cells into tissues during embryonic development by interacting with other extracellular matrix components. Involved in the organization of the laminar architecture of cerebral cortex. It is probably required for the integrity of the basement membrane/glia limitans that serves as an anchor point for the endfeet of radial glial cells and as a physical barrier to migrating neurons. Radial glial cells play a central role in cerebral cortical development, where they act both as the proliferative unit of the cerebral cortex and a scaffold for neurons migrating toward the pial surface.
Laminin subunit gamma-1 (LAMC1, UniProt P11047). Binding to cells via a high affinity receptor, laminin is thought to mediate the attachment, migration and organization of cells into tissues during embryonic development by interacting with other extracellular matrix components.